# The DUF502 or Cog2928 (DUF502) Family (TC 9.B.150)

Transporter Classification Database family. Class 9: Incompletely Characterized Transport Systems; subclass 9.B: Putative transport proteins.

The DUF502 (Cog2928) family includes many bacterial proteins of about 220aas with two clear N-terminal peaks of hydrophobicity that are predicted to be transmembrane, followed by a long region of moderate hydrophobicity which possibly includes additional TMSs. Some of these homologues are encoded by genes adjacent to ABC transport systems.